Organisms with evidence: Homo sapiens, Rattus norvegicus
Source: MetaCyc
The source copy stores no step order; order and directions below are inferred from shared metabolites.

Reaction steps:
1. L-homocysteine + glycine betaine => L-methionine + N,N-dimethylglycine (EC 2.1.1.5)
   enzyme: glycine betaine-homocysteine methyltransferase, gene not recorded (protein glycine betaine-homocysteine methyltransferase subunit); inhibited by betaine aldehyde, choline, N,N-dimethylglycine
   enzyme: betaine-homocysteine S-methyltransferase [Rattus norvegicus], encoded by Bhmt (O09171); cofactors: Zn2+; inhibited by N,N,N-trimethylaminomethaneboronate (competitive)
   enzyme: betaine--homocysteine S-methyltransferase [Homo sapiens], encoded by BHMT (Q93088)
   enzyme: glycine betaine transmethylase [Pseudomonas aeruginosa], encoded by gbt (Q9HZC6)
2. S-methyl-L-methionine + L-homocysteine => H+ + 2 L-methionine (EC 2.1.1.10)
   enzyme: S-methyl-L-methionine:homocysteine S-methyltransferase [Arabidopsis thaliana], encoded by HMT2 (At3g63250)
   enzyme: homocysteine S-methyltransferase [Brassica oleracea], encoded by SMT (Q4VNK0), HMT1 (A4ZGQ8); inhibited by L-methionine
   enzyme: homocysteine S-methyltransferase [Escherichia coli], encoded by mmuM (b0261); located in cytosol
   enzyme: S-methylmethionine:homocysteine S-methyltransferase [Arabidopsis thaliana], encoded by HMT1 (At3g25900); inhibited by L-methionine
   enzyme: homocysteine S-methyltransferase [Arabidopsis thaliana], encoded by HMT3 (At3g22740)
   enzyme: S-methylmethionine homocysteine methyltransferase [Homo sapiens], encoded by BHMT2 (Q9H2M3)
3. L-homocysteine + a 5-methyltetrahydrofolate => L-methionine + a tetrahydrofolate (EC 2.1.1.13)
   enzyme: methionine synthase [Escherichia coli], encoded by metH (b4019); cofactors: methylcob(III)alamin, Zn2+; inhibited by L-methionine, 5,6,7,8-tetrahydrofolate; located in cytosol
   enzyme: methionine synthase [Methanothermobacter thermautotrophicus], encoded by metE (MTBMA_c11710); cofactors: a methylcobamide
   enzyme: methionine synthase [Homo sapiens], encoded by MTR (Q99707); cofactors: methylcob(III)alamin
   enzyme: cob(I)alamin-dependent methionine synthase [Corynebacterium glutamicum], encoded by metH (Q8NQD1)
   enzyme: methionine synthase, gene not recorded; cofactors: methylcob(III)alamin
   enzyme: cobalamin-dependent methionine synthase [Rattus norvegicus], encoded by Mtr
   enzyme: cobalamin-dependent methionine synthase [Phaeobacter inhibens], encoded by PGA1_c13350 (I7EYQ6), PGA1_c13370 (I7EW88), PGA1_c16040 (I7E0U3)

Genes (16): Bhmt, BHMT, gbt, HMT2, SMT, mmuM, HMT1, HMT3, BHMT2, metH, metE, MTR, Mtr, PGA1_c13350, PGA1_c13370, PGA1_c16040

This is the pathway L-methionine salvage from L-homocysteine

Identifier: ADENOSYLHOMOCYSCAT-PWY
Pathway class: L-methionine Salvage
Part of: superpathway of L-methionine salvage and degradation
Expected taxonomic range: Mammalia
References: PMID 2407589, 9013615, 7317453, 6746658, 15539209, 8798461, 3309559, 11453979, 15189131, 18230605

Summary:
General Background

Methionine is an essential amino acid in mammals. It is not biosynthesized and must be obtained in the diet. Methionine, or its metabolites, participate in fundamental processes such as protein synthesis, S-adenosylmethionine-dependent transmethylations, polyamine formation, cysteine biosynthesis, and homocysteine biosynthesis which is necessary for folate and choline metabolism (reviewed in [PMID 15539209]). Its major routes of metabolism in mammalian liver involve transmethylation and transsulfuration pathways. In the transmethylation pathway methionine is converted to S-adenosyl-L-methionine, a compound that participates in most biological methylation reactions.

S-adenosylmethionine is demethylated to S-adenosylhomocysteine, which is reversibly hydrolyzed to homocysteine and adenosine, see L-methionine degradation I (to L-homocysteine). High levels of homocysteine are toxic, and further metabolism of homocysteine is required. Methylation of homocysteine regenerates methionine.

About this Pathway

Homocysteine is a branch point between methionine degradative and biosynthetic pathways. The conservation of homocysteine completes a "methionine cycle" (reviewed in [PMID 3309559, 15539209, 15189131]). Hyperhomocysteinemia in humans has been associated with an increased risk of cardiovascular disease [PMID 11453979].

In humans and rodents approximately half of the homocysteine formed condenses with L-serine to form L-cystathionine via the transsulfuration pathway L-cysteine biosynthesis III (from L-homocysteine) [PMID 6746658]. The remainder is remethylated to methionine via three salvage reactions. As shown here, one involves methionine synthase, which uses N5-methyl-tetrahydropteroyl mono-L-glutamate as the methyl donor [PMID 9013615]. A second reaction involves betaine--homocysteine S-methyltransferase, which uses glycine betaine as the methyl donor [PMID 8798461]. The third reaction involves S-methylmethionine homocysteine methyltransferase which uses S-methyl-L-methionine as the methyl donor [PMID 18230605].
